Diglucosyl-1,2 distearoylglycerol (cpd15730) in ModelSEED biochemistry

formula C51H96O15, charge 0, mass 948.0

Formed in:
- UDP-glucose + Monoglucosyl-1,2 distearoylglycerol <=> UDP + H+ + Diglucosyl-1,2 distearoylglycerol (rxn10273)
Consumed in:
- 0.01816 phosphatidylethanolamine ditetradecanoyl + 0.07327 phosphatidylethanolamine dihexadecanoyl + 0.02483 phosphatidylethanolamine dioctadecanoyl + 0.005699 Phosphatidylglycerol ditetradecanoyl + 0.02308 Phosphatidylglycerol dihexadecanoyl + 0.007846 Phosphatidylglycerol dioctadecanoyl + 0.05369 Diisoheptadecanoylphosphatidylethanolamine + 0.1262 Dianteisoheptadecanoylphosphatidylethanolamine + 0.008684 Diisotetradecanoylphosphatidylethanolamine + 0.1459 Diisopentadecanoylphosphatidylethanolamine + 0.2473 Dianteisopentadecanoylphosphatidylethanolamine + 0.0341 Diisohexadecanoylphosphatidylethanolamine + 0.008709 Triglucosyl-1,2 dipalmitoylglycerol + 0.002095 Triglucosyl-1,2 dimyristoylglycerol + 0.003029 Triglucosyl-1,2 distearoylglycerol + 0.006468 Triglucosyl-1,2 diisoheptadecanoylglycerol + 0.0152 Triglucosyl-1,2 dianteisoheptadecanoylglycerol + 0.001002 Triglucosyl-1,2 diisotetradecanoylglycerol + 0.0171 Triglucosyl-1,2 diisopentadecanoylglycerol + 0.02897 Triglucosyl-1,2 dianteisopentadecanoylglycerol + 0.004053 Triglucosyl-1,2 diisohexadecanoylglycerol + 0.01694 Diisoheptadecanoylphosphatidylglycerol + 0.03982 Dianteisoheptadecanoylphosphatidylglycerol + 0.002726 Diisotetradecanoylphosphatidylglycerol + 0.04589 Diisopentadecanoylphosphatidylglycerol + 0.07776 Dianteisopentadecanoylphosphatidylglycerol + 0.01074 Diisohexadecanoylphosphatidylglycerol + 0.01447 Diglucosyl-1,2 dipalmitoylglycerol + 0.003517 Diglucosyl-1,2 dimyristoylglycerol + 0.004989 Diglucosyl-1,2 distearoylglycerol + 0.0107 Diglucosyl-1,2 diisoheptadecanoylglycerol + 0.02515 Diglucosyl-1,2 dianteisoheptadecanoylglycerol + 0.001682 Diglucosyl-1,2 diisotetradecanoylglycerol + 0.02855 Diglucosyl-1,2 diisopentadecanoylglycerol + 0.04838 Diglucosyl-1,2 dianteisopentadecanoylglycerol + 0.006735 Diglucosyl-1,2 diisohexadecanoylglycerol + 0.01119 Monoglucosyl-1,2 dipalmitoylglycerol + 0.00276 Monoglucosyl-1,2 dimyristoylglycerol + 0.003807 Monoglucosyl-1,2 distearoylglycerol + 0.008216 Monoglucosyl-1,2 diisoheptadecanoylglycerol + 0.01931 Monoglucosyl-1,2 dianteisoheptadecanoylglycerol + 0.00132 Monoglucosyl-1,2 diisotetradecanoylglycerol + 0.02224 Monoglucosyl-1,2 diisopentadecanoylglycerol + 0.03768 Monoglucosyl-1,2 dianteisopentadecanoylglycerol + 0.005208 Monoglucosyl-1,2 diisohexadecanoylglycerol + 0.002845 Palmitoyllysylphophatidylglycerol + 0.0006934 Myristoyllysylphophatidylglycerol + 0.0009777 Stearoyllysylphophatidylglycerol + 0.0021 Isoheptadecanoyllysylphophatidylglycerol + 0.004935 Anteisoheptadecanoyllysylphophatidylglycerol + 0.0003316 Isotetradecanoyllysylphophatidylglycerol + 0.005621 Isopentadecanoyllysylphophatidylglycerol + 0.009523 Anteisopentadecanoyllysylphophatidylglycerol + 0.001324 Isohexadecanoyllysylphophatidylglycerol + 0.0005977 Palmitoylcardiolipin (B. subtilis) + 0.0001484 Myristoylcardiolipin (B. subtilis) + 0.0002022 Stearoylcardiolipin (B. subtilis) + 0.0004375 Isoheptadecanoylcardiolipin (B. subtilis) + 0.001028 Anteisoheptadecanoylcardiolipin (B. subtilis) + 0.001192 Isopentadecanoylcardiolipin (B. subtilis) + 0.002019 Anteisopentadecanoylcardiolipin (B. subtilis) + 0.0002781 Isohexadecanoylcardiolipin (B. subtilis) <=> Lipid composition of B. subtilis (rxn10201)
- UDP-glucose + Diglucosyl-1,2 distearoylglycerol <=> UDP + H+ + Triglucosyl-1,2 distearoylglycerol (rxn10246)
- 24 CDPglycerol + Diglucosyl-1,2 distearoylglycerol <=> 24 CMP + 24 H+ + Stearoyllipoteichoic acid (n=24), linked, unsubstituted (rxn10291, EC 2.7.8.12)
- 0.0115188 Phosphatidylglycerol ditetradecanoyl + 0.0466491 Phosphatidylglycerol dihexadecanoyl + 0.0158583 Phosphatidylglycerol dioctadecanoyl + 0.0176025 Triglucosyl-1,2 dipalmitoylglycerol + 0.00423439 Triglucosyl-1,2 dimyristoylglycerol + 0.00612218 Triglucosyl-1,2 distearoylglycerol + 0.0130731 Triglucosyl-1,2 diisoheptadecanoylglycerol + 0.0307221 Triglucosyl-1,2 dianteisoheptadecanoylglycerol + 0.00202523 Triglucosyl-1,2 diisotetradecanoylglycerol + 0.0345623 Triglucosyl-1,2 diisopentadecanoylglycerol + 0.0585539 Triglucosyl-1,2 dianteisopentadecanoylglycerol + 0.00819188 Triglucosyl-1,2 diisohexadecanoylglycerol + 0.0342389 Diisoheptadecanoylphosphatidylglycerol + 0.0804838 Dianteisoheptadecanoylphosphatidylglycerol + 0.00550976 Diisotetradecanoylphosphatidylglycerol + 0.0927524 Diisopentadecanoylphosphatidylglycerol + 0.157168 Dianteisopentadecanoylphosphatidylglycerol + 0.0217076 Diisohexadecanoylphosphatidylglycerol + 0.0292466 Diglucosyl-1,2 dipalmitoylglycerol + 0.00710852 Diglucosyl-1,2 dimyristoylglycerol + 0.0100837 Diglucosyl-1,2 distearoylglycerol + 0.0216267 Diglucosyl-1,2 diisoheptadecanoylglycerol + 0.0508329 Diglucosyl-1,2 dianteisoheptadecanoylglycerol + 0.00339964 Diglucosyl-1,2 diisotetradecanoylglycerol + 0.057705 Diglucosyl-1,2 diisopentadecanoylglycerol + 0.0977851 Diglucosyl-1,2 dianteisopentadecanoylglycerol + 0.0136127 Diglucosyl-1,2 diisohexadecanoylglycerol + 0.0226171 Monoglucosyl-1,2 dipalmitoylglycerol + 0.00557848 Monoglucosyl-1,2 dimyristoylglycerol + 0.00769467 Monoglucosyl-1,2 distearoylglycerol + 0.0166061 Monoglucosyl-1,2 diisoheptadecanoylglycerol + 0.0390292 Monoglucosyl-1,2 dianteisoheptadecanoylglycerol + 0.00266797 Monoglucosyl-1,2 diisotetradecanoylglycerol + 0.0449513 Monoglucosyl-1,2 diisopentadecanoylglycerol + 0.0761584 Monoglucosyl-1,2 dianteisopentadecanoylglycerol + 0.0105264 Monoglucosyl-1,2 diisohexadecanoylglycerol + 0.00575028 Palmitoyllysylphophatidylglycerol + 0.00140149 Myristoyllysylphophatidylglycerol + 0.00197612 Stearoyllysylphophatidylglycerol + 0.0042445 Isoheptadecanoyllysylphophatidylglycerol + 0.00997457 Anteisoheptadecanoyllysylphophatidylglycerol + 0.000670226 Isotetradecanoyllysylphophatidylglycerol + 0.0113611 Isopentadecanoyllysylphophatidylglycerol + 0.0192478 Anteisopentadecanoyllysylphophatidylglycerol + 0.00267606 Isohexadecanoyllysylphophatidylglycerol + 0.00120806 Palmitoylcardiolipin (B. subtilis) + 0.000299945 Myristoylcardiolipin (B. subtilis) + 0.000408685 Stearoylcardiolipin (B. subtilis) + 0.00088427 Isoheptadecanoylcardiolipin (B. subtilis) + 0.00207778 Anteisoheptadecanoylcardiolipin (B. subtilis) + 0.00240926 Isopentadecanoylcardiolipin (B. subtilis) + 0.00408078 Anteisopentadecanoylcardiolipin (B. subtilis) + 0.000562093 Isohexadecanoylcardiolipin (B. subtilis) <=> Lipid composition of B. subtilis (rxn13568)